Pathway figure: NLRP3 inflammasome activation in COVID-19: an interlink between risk factors and disease severity
Paper: NLRP3 inflammasome activation in COVID-19: an interlink between risk factors and disease severity. Saiful Amin, et al. Microbes Infect. 2022 Feb;24(1):104913-104913. PMC8613976, F1
Candidate Homo sapiens genes, from OCR of the figure and alias matching: MYD88, GSDMD, NLRP3

Caption: Proposed model of NLRP3 inflammasome activation in COVID-19 inflammation. The first signal of the process begins, followed by the release of viral antigen (PAMPs) and subsequent recognition of susceptible PRR []. This ligand-induced conformational change in toll-like receptor (TLR) then recruits IL-1 receptor-associated kinases and resulting in transcription of several genes associated with inflammation followed by NF-kB pathway activation (2). The second signal comes from the cytosolic K+ efflux resulted from oxidative stress that causes recruitment and oligomerization of NLRP3 components as NLRP3-PYCARD-pro-CASP1 complex (3). Self-activation of pro-CASP1 through proteolytic cleavage into active CASP1 is the main event (4) that further catalyzes the maturation of IL-1 related cytokine and GSDMD (5). The active GSDMD then induce pore formation into the cytoplasmic membrane (6); thus the release of inflammatory cytokines outside of cellular environment occur (7) that causes different clinical outcome with massive cell deaths (8). PM, plasma membrane; PAMP, pathogen associated molecular pattern; DAMP, damage associated molecular pattern; PRR, pattern recognition receptor; TLR, toll like receptor; CASP1, caspase 1; GSDMD, gasdermin D.
